Organism: Homo sapiens
Source: HPA subcellular, additional location

Members (38):
- ACTMAP, AK5, ASAP1, C2CD5, CCNO, CD2AP, CD86, CEP43, CEP57, CHD3, CPA4, DDHD2, FNIP2, G6PD, GAS6, HMX3, LHCGR, LRIF1, LY9, MGAT4C, MPP1, NEK6, NME9, NUDT21, OAZ1, PIK3R5, PNPLA7, RPP25, SNAP91, SNX21, TRIM15, VSIG10, WDR62, ZBED6, ZNF443, ZNF701, ZNF721, ZNF799

Category: Centriolar satellite